SNARE complex (Stx1a, Snap25, Cplx2, Vamp2)
Organism: Mus musculus
Source: CORUM 5.0

Subunits:
1. Cplx2
2. Snap25
3. Stx1a
4. Vamp2